rbpja (ZFIN:ZDB-GENE-031117-1)
GO-CAM causal activity model. Organism: Danio rerio.

Annotated activities:
- rbpja acts causally upstream of or within artery development [genetic interaction: PMID 23818617]
- rbpja acts causally upstream of or within pronephric glomerulus development [genetic interaction: PMID 21871448]
- rbpja acts causally upstream of or within determination of left/right symmetry [genetic interaction: PMID 17098223]
- rbpja acts causally upstream of or within sprouting angiogenesis [genetic interaction: PMID 17259972]
- rbpja acts causally upstream of or within retina development in camera-type eye [mutant phenotype: PMID 26416961]
- rbpja acts causally upstream of or within somite specification [mutant phenotype: PMID 14550536]
- rbpja acts causally upstream of or within heart development [mutant phenotype: PMID 17098223]
- rbpja acts causally upstream of or within segment polarity determination [mutant phenotype: PMID 14550536]
- rbpja acts causally upstream of or within determination of left/right asymmetry in lateral mesoderm [genetic interaction: PMID 20876649]
- rbpja acts causally upstream of or within astrocyte development [mutant phenotype: PMID 26416961]
- rbpja acts causally upstream of or within adrenal gland development [genetic interaction: PMID 21871448]
- rbpja acts causally upstream of or within somitogenesis [mutant phenotype: PMID 17098223]
- rbpja acts causally upstream of or within pronephric duct development [genetic interaction: PMID 21871448]
- rbpja acts causally upstream of or within Notch signaling pathway [mutant phenotype: PMID 14550536]
- rbpja acts causally upstream of or within podocyte cell fate commitment [genetic interaction: PMID 21871448]
- rbpja acts causally upstream of or within neurogenesis [mutant phenotype: PMID 17098223]